Grigolon2018 - Responses to auxin signals (BioModels MODEL2003060002)

Plants depend on the signalling of the phytohormone auxin for their development and for responding to environmental perturbations. The associated biomolecular signalling network involves a negative feedback on Aux/IAA proteins which mediate the influence of auxin (the signal) on the auxin response factor (ARF) transcription factors (the drivers of the response). To probe the role of this feedback, we consider alternative in silico signalling networks implementing different operating principles. By a comparative analysis, we find that the presence of a negative feedback allows the system to have a far larger sensitivity in its dynamical response to auxin and that this sensitivity does not prevent the system from being highly resilient. Given this insight, we build a new biomolecular signalling model for quantitatively describing such Aux/IAA and ARF responses.
Publication: Responses to auxin signals: an operating principle for dynamical sensitivity yet high resilience. | Grigolon S, Bravi B, Martin OC | Royal Society open science , 1/ 2018 , Volume 5 , Issue 1 , pages: 172098 , PubMed ID: 29410878 | LPTMS, Université Paris-Sud XI-Université Paris-Saclay, 15, Rue Georges Clémenceau, 91405 Orsay, France. | Plants depend on the signalling of the phytohormone auxin for their development and for responding to environmental perturbations. The associated biomolecular signalling network involves a negative feedback on Aux/IAA proteins which mediate the influence of auxin (the signal) on the auxin response factor (ARF) transcription factors (the drivers of the response). To probe the role of this feedback, we consider alternative in silico signalling networks implementing different operating principles. By a comparative analysis, we find that the presence of a negative feedback allows the system to have a far larger sensitivity in its dynamical response to auxin and that this sensitivity does not prevent the system from being highly resilient. Given this insight, we build a new biomolecular signalling model for quantitatively describing such Aux/IAA and ARF responses.

Format: SBML (L2V4)

Annotations: isDescribedBy (1 statement); PubMed 29410878; hasProperty (3 statements); Mathematical Modelling Ontology Ordinary differential equation model; Chemical Component Dictionary 26158; OMIT 0011910; occursIn (1 statement); Brenda Tissue Ontology plant; hasTaxon (1 statement)